Intestine
Sarcopenia Map. Organism: Homo sapiens.

Reactions and influences:
- Vitamin D activates Ca2+ (PMID 26316334)
- Vitamin D activates VDR [enterocyte] (PMID 26316334)
- VDR [enterocyte] activates NOD2 [enterocyte] (PMID 26316334)
- NOD2 [enterocyte] inhibits sibo [intestinallumen] (PMID 26316334)
- sibo [intestinallumen] inhibits endothelial integrity [enterocyte] (PMID 32731496)
- bacteria [intestinallumen] => PAMPs (inhibited by endothelial integrity [enterocyte]; PMID 28462693)
- Lactulose [intestinallumen] => Lactulose [enterocyte] (inhibited by endothelial integrity [enterocyte]; PMID 25305289)
- PAMPs => PIMs (IL6, TNF, IL1B, IL18, IL17, IL33, IFNG, TGFB1, INFG) (inhibited by SCFA [secreted]; PMID 29234200, 26556989)
- PIMs (IL6, TNF, IL1B, IL18, IL17, IL33, IFNG, TGFB1, INFG) inhibits appetite [hypothalamicnuclei] (PMID 31289936)
- PIMs (IL6, TNF, IL1B, IL18, IL17, IL33, IFNG, TGFB1, INFG) activates NFKB [enterocyte] (PMID 25634696)
- PIMs (IL6, TNF, IL1B, IL18, IL17, IL33, IFNG, TGFB1, INFG) inhibits endothelial integrity [enterocyte] (PMID 29767173)
- appetite [hypothalamicnuclei] activates food intake [intestinallumen] (PMID 31892505)
- food intake [intestinallumen] activates Carbohydrates (Starch, Maltose, Lactose, Sucrose, amylopectin, Lactulose, Mannitol) [intestinallumen] (PMID 31892505)
- food intake [intestinallumen] activates Proteins [intestinallumen] (PMID 31892505)
- food intake [intestinallumen] activates TAG [intestinallumen] (PMID 31892505)
- food intake [intestinallumen] activates Fat soluble Vitamins (Vitamin E, vitamin A, Vitamin K, Vitamin D) [intestinallumen] (PMID 31892505)
- food intake [intestinallumen] activates Water soluble Vitamins (Vitamin B1, Vitamin B2, Vitamin B3, Vitamin B5, Vitamin B6, Vitamin B7, Folic Acid, Vitamin B12, Vitamin C) [intestinallumen] (PMID 31892505)
- food intake [intestinallumen] activates Elektrolytes (Ca2+, Mg2+, K+, Zn2+) [intestinallumen] (PMID 31892505)
- food intake [intestinallumen] activates cholesterol [intestinallumen]
- Proteins [intestinallumen] => polypeptides [intestinallumen] (catalysed by Pepsin (PGA3, PGA4, PGA5) [intestinallumen]; PMID 20522896)
- Proteins [intestinallumen] inhibits GHRL [enterocyte] (PMID 31892505)
- polypeptides [intestinallumen] => oligopeptides [intestinallumen] (catalysed by Trypsin (PRSS1, PRSS2, PRSS3) [intestinallumen], Chymotrypsin (CTRB1, CTRB2) [intestinallumen], Elastase (CELA1, CELA2A, CELA2B, CELA3A, CELA3B) [intestinallumen]; PMID 20522896)
- oligopeptides [intestinallumen] => CPA Products (valine, isoleucine, alanine, leucine) [intestinallumen] (catalysed by Carboxypeptidase A (CPA1, CPA2) [intestinallumen]; PMID 20522896)
- oligopeptides [intestinallumen] => Amino Acids (tyrosine, tryptophan, histidine, phenylalanine, proline, glycine, threonine, serine, methionine, cysteine, Glutamine, asparagine, Glutamate, aspartate, 2-Aminohexanedioic acid, 1-methylhistidine, 2-aminobutanoic acid, hydroxy proline, 3-methylhistidine, CPA Products (valine, isoleucine, alanine, leucine), CPB Products (arginine, lysine)) [intestinallumen] (catalysed by Aminopeptidase [intestinallumen]; PMID 20522896)
- oligopeptides [intestinallumen] => CPB Products (arginine, lysine) [intestinallumen] (catalysed by CPB1 [intestinallumen]; PMID 20522896)
- Amino Acids (tyrosine, tryptophan, histidine, phenylalanine, proline, glycine, threonine, serine, methionine, cysteine, Glutamine, asparagine, Glutamate, aspartate, 2-Aminohexanedioic acid, 1-methylhistidine, 2-aminobutanoic acid, hydroxy proline, 3-methylhistidine, CPA Products (valine, isoleucine, alanine, leucine), CPB Products (arginine, lysine)) [intestinallumen] => Amino Acids (CPA Products (valine, isoleucine, alanine, leucine), CPB Products (arginine, lysine), tyrosine, tryptophan, histidine, phenylalanine, proline, glycine, threonine, serine, methionine, cysteine, Glutamine, asparagine, Glutamate, aspartate, 2-Aminohexanedioic acid, 1-methylhistidine, 2-aminobutanoic acid, hydroxy proline, 3-methylhistidine, ornithine, citrulline) [enterocyte] (transport; PMID 20522896)
- Amino Acids (CPA Products (valine, isoleucine, alanine, leucine), CPB Products (arginine, lysine), tyrosine, tryptophan, histidine, phenylalanine, proline, glycine, threonine, serine, methionine, cysteine, Glutamine, asparagine, Glutamate, aspartate, 2-Aminohexanedioic acid, 1-methylhistidine, 2-aminobutanoic acid, hydroxy proline, 3-methylhistidine, ornithine, citrulline) [enterocyte] => amino acids (arginine, ornithine, CPB Products, CPA Products, tyrosine, histidine, phenylalanine, proline, threonine, methionine, cysteine, Glutamine, asparagine, Glutamate, aspartate, 2-Aminohexanedioic acid, 1-methylhistidine, 3-methylhistidine, 2-aminobutanoic acid, hydroxy proline, citrulline, tryptophan) [secreted] (transport; PMID 20522896)
- GHRL [enterocyte] => GHRL [secreted] (transport; PMID 29366626)
- GHRL [secreted] activates AGRP (PMID 32731496)
- GHRL [secreted] activates NPY (PMID 32731496)
- GHRL [secreted] inhibits IKK [enterocyte] (PMID 25634696)
- AGRP activates appetite [hypothalamicnuclei] (PMID 32731496)
- IKK [enterocyte] inhibits NFKBIA [enterocyte] (PMID 18574572)
- NFKBIA [enterocyte] inhibits NFKB [enterocyte] (PMID 18574572)
- NFKB [enterocyte] activates endothelial integrity [enterocyte] (PMID 25634696)
- TAG [intestinallumen] => MAG [intestinallumen] (catalysed by CLPS:PNLIP [cytosol]; PMID 20522896)
- TAG [intestinallumen] => fatty acid [intestinallumen] (catalysed by CLPS:PNLIP [cytosol]; PMID 20522896)
- TAG [intestinallumen] => Glycerol [intestinallumen] (catalysed by CLPS:PNLIP [cytosol]; PMID 20522896)
- MAG [intestinallumen] => MAG [enterocyte] (transport; catalysed by bile salt [intestinallumen]; PMID 20522896)
- MAG [enterocyte] => DAG [enterocyte] (PMID 20522896)
- DAG [enterocyte] => TAG [enterocyte] (PMID 20522896)
- fatty acid [intestinallumen] => fatty acid [enterocyte] (transport; catalysed by bile salt [intestinallumen]; PMID 20522896)
- fatty acid [enterocyte] => acyl-CoA [enterocyte] (PMID 20522896)
- fatty acid [enterocyte] activates saturated FAs (palmitate) (PMID 27040995)
- Glycerol [intestinallumen] => Glycerol [secreted] (transport; PMID 20522896)
- Fat soluble Vitamins (Vitamin E, vitamin A, Vitamin K, Vitamin D) [intestinallumen] => Fat soluble Vitamins (Vitamin E, vitamin A, Vitamin K, Vitamin D) [secreted] (transport; catalysed by bile salt [intestinallumen]; PMID 20522896)
- Water soluble Vitamins (Vitamin B1, Vitamin B2, Vitamin B3, Vitamin B5, Vitamin B6, Vitamin B7, Folic Acid, Vitamin B12, Vitamin C) [intestinallumen] => Water soluble Vitamins (Vitamin C, Vitamin B12, Folic Acid, Vitamin B7, Vitamin B6, Vitamin B5, Vitamin B3, Vitamin B1, Vitamin B2, glycine, serine) [secreted] (transport; inhibited by sbs [enterocyte]; PMID 31892505)
- Elektrolytes (Ca2+, Mg2+, K+, Zn2+) [intestinallumen] => Elektrolytes (Ca2+, Mg2+, K+, Zn2+) [secreted] (transport; inhibited by sbs [enterocyte]; PMID 31892505)
- cholesterol [intestinallumen] => cholesterol [enterocyte] (transport; catalysed by bile salt [intestinallumen]; PMID 20522896)
- Lactulose [enterocyte] => Lactulose (PMID 25305289)
- Lactulose [enterocyte] inhibits Glutamine [enterocyte] (PMID 22871998)
- Glutamine [enterocyte] activates NH4+ [enterocyte] (catalysed by GLS2 [enterocyte]; PMID 26626635, 22871998)
- Glutamine [enterocyte] activates Glutamate [enterocyte] (catalysed by GLS2 [enterocyte]; PMID 26626635, 22871998)
- NH4+ [enterocyte] => NH4+
- Glutamate [enterocyte] activates ornithine [enterocyte] (PMID 23022123)
- ornithine [enterocyte] activates citrulline [enterocyte] (PMID 23022123)
- citrulline [enterocyte] => citrulline
- citrulline [enterocyte] activates arginine
- citrulline [enterocyte] activates ornithine (PMID 30604177)
- CRP => CRP [enterocyte]
- portal hypertension inhibits endothelial integrity [enterocyte] (PMID 29234200)
- cirrhosis [liver] inhibits tight junction proteins (TJP1, OCLN, CLDN1) [enterocyte] (PMID 31024208)
- tight junction proteins (TJP1, OCLN, CLDN1) [enterocyte] activates endothelial integrity [enterocyte] (PMID 31024208)
- alcohol consumption [intestinallumen] activates ethanol (PMID 17210919)
- sbs [enterocyte] inhibits TMPRSS15 [enterocyte] (PMID 20522896)
- sbs [enterocyte] inhibits bile salt [intestinallumen] (PMID 31892505)
- sbs [enterocyte] inhibits SLC2A5 [enterocyte] (PMID 20522896)
- sbs [enterocyte] inhibits SLC5A1 [enterocyte] (PMID 20522896)
- sbs [enterocyte] inhibits citrulline [enterocyte] (PMID 23022123)
- sbs [enterocyte] inhibits arginine [enterocyte] (PMID 23022123)
- sbs [enterocyte] inhibits ALB (PMID 29889230)
- TMPRSS15 [enterocyte] activates Trypsin (PRSS1, PRSS2, PRSS3) [intestinallumen] (PMID 20522896)
- Trypsin (PRSS1, PRSS2, PRSS3) [intestinallumen] activates Chymotrypsin (CTRB1, CTRB2) [intestinallumen] (PMID 20522896)
- Trypsin (PRSS1, PRSS2, PRSS3) [intestinallumen] activates Elastase (CELA1, CELA2A, CELA2B, CELA3A, CELA3B) [intestinallumen] (PMID 20522896)
- Fructose [intestinallumen] => Fructose [enterocyte] (transport; catalysed by SLC2A5 [enterocyte]; PMID 20522896)
- Fructose [enterocyte] => Fructose [secreted] (transport; catalysed by SLC2A2 [enterocyte]; PMID 20522896)
- Fructose [secreted] inhibits LEP (PMID 31236708)
- LEP inhibits GHRL [secreted] (PMID 32731496)
- LEP inhibits AGRP (PMID 32731496)
- LEP inhibits NPY (PMID 32731496)
- Galactose [intestinallumen] => Galactose [enterocyte] (transport; catalysed by SLC5A1 [enterocyte]; PMID 20522896)
- Glucose [intestinallumen] => Glucose [enterocyte] (transport; catalysed by SLC5A1 [enterocyte]; PMID 20522896)
- Galactose [enterocyte] => Galactose (catalysed by SLC2A2 [enterocyte]; PMID 20522896)
- Glucose [enterocyte] => Glucose [secreted] (transport; catalysed by SLC2A2 [enterocyte]; PMID 20522896)
- Glucose [secreted] activates INS (PMID 29357123)
- Glucose [secreted] inhibits GHRL [enterocyte] (PMID 29366626)
- INS activates GLP-1 [enterocyte] (PMID 27040995)
- GLP-1 [enterocyte] => GLP-1 (PMID 27040995)
- GLP-1 activates INS (PMID 32731496)
- arginine [enterocyte] activates ornithine [enterocyte]
- Maltose [intestinallumen] => Glucose [intestinallumen] (catalysed by MGAM [intestinallumen]; PMID 20522896)
- Sucrose [intestinallumen] => Glucose [intestinallumen] (catalysed by SI [intestinallumen]; PMID 20522896)
- Sucrose [intestinallumen] => Fructose [intestinallumen] (catalysed by SI [intestinallumen]; PMID 20522896)
- Lactose [intestinallumen] => Glucose [intestinallumen] (catalysed by LCT [intestinallumen]; PMID 20522896)
- Lactose [intestinallumen] => Galactose [intestinallumen] (catalysed by LCT [intestinallumen]; PMID 20522896)
- glomerula filtration [kidney] inhibits Lactulose (PMID 25305289)
- salt [intestinallumen] activates food intake [intestinallumen] (PMID 31236708)
- Starch [intestinallumen] => Maltose [intestinallumen] (catalysed by alpha-Amylase (pancreatic Amylase (AMY2A, AMY2B), salvia Amylase (AMY1A, AMY1B, AMY1C)) [intestinallumen]; PMID 20522896)
- amylopectin [intestinallumen] => Maltose [intestinallumen] (catalysed by alpha-Amylase (pancreatic Amylase (AMY2A, AMY2B), salvia Amylase (AMY1A, AMY1B, AMY1C)) [intestinallumen]; PMID 20522896)
- amylopectin [intestinallumen] => Glucose [intestinallumen] (catalysed by alpha-Amylase (pancreatic Amylase (AMY2A, AMY2B), salvia Amylase (AMY1A, AMY1B, AMY1C)) [intestinallumen]; PMID 20522896)
- anorexigenic hormones (LEP, CCK, PPY, GLP-1, OXM, PP) may inhibit appetite [hypothalamicnuclei] (PMID 32731496)
- unsaturated FAs (DHA, EPA) [intestinallumen] activates unsaturated FAs (DHA, 2-Aminohexanedioic acid) (PMID 27040995)
- bacteria [intestinallumen] activates SCFA [intestinallumen] (PMID 30016852)
- bacteria [intestinallumen] activates tryptophan [intestinallumen] (PMID 30016852)
- bacteria [intestinallumen] inhibits ANGPTL4 [intestinallumen] (PMID 17210919)
- bacteria [intestinallumen] activates NH4+ [intestinallumen] (PMID 22871998)
- SCFA [intestinallumen] activates FFAR2 [enterocyte] (PMID 30016852)
- SCFA [intestinallumen] activates FFAR3 [enterocyte] (PMID 30016852)
- SCFA [intestinallumen] => SCFA [secreted] (transport; PMID 30016852)
- SCFA [intestinallumen] activates HCAR2 [enterocyte] (PMID 28826372)
- FFAR2 [enterocyte] activates IGF-1 [enterocyte] (PMID 30016852)
- IGF-1 [enterocyte] => IGF-1 [secreted] (transport; PMID 30016852)
- FFAR3 [enterocyte] activates IGF-1 [enterocyte] (PMID 30016852)
- HCAR2 [enterocyte] activates endothelial integrity [enterocyte] (PMID 28826372)
- tryptophan [intestinallumen] => tryptophan [secreted] (transport; PMID 30016852)
- tryptophan [secreted] activates FST [secreted] (PMID 30016852)
- tryptophan [secreted] activates GHRL [enterocyte] (PMID 30016852)
- tryptophan [secreted] activates LEP (PMID 30016852)
- tryptophan [secreted] activates IGF1
- ANGPTL4 [intestinallumen] activates LPL (PMID 17210919)
- NH4+ [intestinallumen] => NH4+
- probiotics [intestinallumen] activates endothelial integrity [enterocyte] (PMID 32722100)
- GLP1 [enterocyte] inhibits endothelial integrity [enterocyte] (PMID 31236708)
- GLP2 [enterocyte] activates endothelial integrity [enterocyte] (PMID 25485516)
- FGF19 [intestinallumen] => FGF19 (PMID 24692138)
- cholesterol:TAG [cytosol] activates Chylomicron

Genes: TNF, TGFB1, IL6, IL1B, LEP, INS, IGF1, GHRL, FST, CRP, IL18, IL17A, IL33, IFNG, FGF19, ALB, ANGPTL4, LPL, NPY, AGRP, MGAM, SI, LCT, SLC2A2, SLC2A5, SLC5A1, TMPRSS15, CPB1, CLPS, PNLIP, GLS2, HCAR2, NOD2, NFKBIA, CCK, PPY, PRSS1, PRSS2, PRSS3, PGA3, PGA4, PGA5, CELA1, CELA2A, CELA2B, CELA3A, CELA3B, CPA1, CPA2, CTRB1, CTRB2, GCG, TJP1, OCLN, CLDN1

Small molecules and drugs: palmitate, ethanol, arginine, ornithine, Zn2+, Vitamin D, SCFA, PAMPs, Glutamine, Glutamate, Glucose, DHA, vitamin A, tryptophan, bile salt, phenylalanine, methionine, Fructose, Galactose, TAG, fatty acid, MAG, cholesterol, Glycerol, acyl-CoA, DAG, Lactulose, salt, NH4+, Starch, Maltose, Lactose, Sucrose, amylopectin, Mannitol, Vitamin C, Vitamin B12, Folic Acid, Vitamin B7, Vitamin B6, Vitamin B5, Vitamin B3, Vitamin B1, Vitamin B2, glycine, serine, tyrosine, histidine, proline, threonine, cysteine, asparagine, aspartate, 2-Aminohexanedioic acid, 1-methylhistidine, 2-aminobutanoic acid, hydroxy proline, 3-methylhistidine, citrulline, valine, isoleucine, alanine, leucine, lysine, Vitamin E, Vitamin K, Ca2+, Mg2+, K+, EPA

Outcomes and processes: portal hypertension, sibo, cirrhosis, endothelial integrity, alcohol consumption, appetite, sbs, food intake, glomerula filtration, bacteria, probiotics